Ortholog: small nucleolar RNA SNORD105
KEGG ortholog K27125
Symbol: SNORD105, U105

Functional classification
- KEGG Orthology (KO) > Brite Hierarchies > Protein families: genetic information processing > Ribosome biogenesis
- KEGG Orthology (KO) > Brite Hierarchies > RNA family > Non-coding RNAs
- Ribosome biogenesis > Related small nucleolar RNAs > Box C/D snoRNAs > SnoRNAs act as guides for 2'-O-ribose methylation
- Non-coding RNAs > Small nucleolar RNA

Genes in model organisms
- Homo sapiens (human): SNORD105B, SNORD105
- Mus musculus (house mouse): Gm24067, Gm23008
- Rattus norvegicus (rat): Snord105, Snord105b

References
- Dieci G et al. Eukaryotic snoRNAs: a paradigm for gene expression flexibility. Genomics 94:83-8 (2009) doi:10.1016/j.ygeno.2009.05.002
